Relations of Homo sapiens MTG2 in Comparative Toxicogenomics Database, through Pathway Commons
Gene-to-gene relations here were derived automatically, often by joining two papers through a shared chemical. They need not mean that one gene acts on the other.

MTG2 has its expression controlled by INS [PMID 28628672]; PPARA [PMID 19710929].
MTG2 is affected by 3-isobutyl-1-methyl-7H-xanthine [PMID 28628672]; 4,4'-sulfonyldiphenol [PMID 28628672]; Arsenic [PMID 18414638]; CGP 52608 [PMID 28238834]; FR900359 [PMID 37730182]; Lactic Acid [PMID 30851411]; N(alpha)-methyl-L-tryptophan [PMID 31054353]; Vincristine [PMID 23649840]; aristolochic acid A [PMID 33212167]; dexamethasone [PMID 28628672]; hydrogen peroxide [PMID 18951874]; indometacin [PMID 28628672]; pirinixic acid [PMID 19710929]; ribonucleotide; theophylline [PMID 18951874].
MTG2 is in a complex with RORA.